Organism: Homo sapiens

Ligands in cell-cell communication lists:
- KISS1 (Metastasis-suppressor KiSS-1): listed by Baccin 2019 (via LIANA), CellTalkDB, LIANA consensus, LRdb, OmniPath ligrecextra, Ramilowski 2015, connectomeDB2020, iTALK; secreted ligand; literature supported; PMID 12879005

Receptor: MMP24
Protein name: Matrix metalloproteinase-24